Curated chemical-gene interactions, Comparative Toxicogenomics Database
Organism: organism not stated

Interactions in context:
- the compound binds to and results in increased activity of [CHRNA4 protein binds to CHRNB2 protein] (PMID 21905669)

Compound: sazetidine-A (MeSH C514816)
